# Cbx3 (chromobox 3)

Organism: Mus musculus
Source: PhosphoSitePlus regulatory sites

Modified sites with a known effect (1):
- S93 phosphorylation: KDGTKRKsLSDSESD | function: intracellular localization | process: transcription, induced | note: P-Ser83-HP1 colocalized with Centrin-2 in sperm mid-piece, early embryonic genome activation, regulation of mitosis-associated gene expression networks | PMID 26021315

Protein type: DNA-binding
UniProt: P23198
